Methane metabolism (ec00680)

Organism: Escherichia coli K-12 MG1655
Source: ECMDB

Reactions of these enzymes among the pathway's metabolites
1. Adenosine diphosphate + Phosphate + 4 Hydrogen ion + ADP <=> Water + 3 Hydrogen ion + Adenosine triphosphate; enzyme: ATP synthase subunit alpha (atpA), ATP synthase subunit beta (atpD)
2. 2 Hydrogen peroxide => Oxygen + 2 Water (PMID 22102590); enzyme: Catalase HPII (katE)
3. 2-Phospho-D-glyceric acid => 3-Phospho-D-glycerate (R01518; PMID 22102590); enzyme: 2,3-bisphosphoglycerate-dependent phosphoglycerate mutase (gpmA), 2,3-bisphosphoglycerate-independent phosphoglycerate mutase (gpmI), Probable phosphoglycerate mutase gpmB (gpmB)
4. Fructose 6-phosphate + Adenosine triphosphate => Fructose 1,6-bisphosphate + Adenosine diphosphate + Hydrogen ion + ADP; enzyme: 6-phosphofructokinase isozyme 1 (pfkA), 6-phosphofructokinase isozyme 2 (pfkB)
5. Fructose 1,6-bisphosphate <=> D-Glyceraldehyde 3-phosphate + Dihydroxyacetone phosphate; enzyme: Fructose-bisphosphate aldolase class 1 (fbaB), Fructose-bisphosphate aldolase class 2 (fbaA)
6. D-Glyceraldehyde 3-phosphate + Dihydroxyacetone phosphate => Fructose 1,6-bisphosphate; enzyme: Fructose-bisphosphate aldolase class 1 (fbaB), Fructose-bisphosphate aldolase class 2 (fbaA)
7. Formic acid + NAD => Carbon dioxide + NADH (PMID 22102590); enzyme: Formate dehydrogenase H (fdhF)
8. Fructose 6-phosphate + Phosphate => Fructose 1,6-bisphosphate + Water; enzyme: Fructose-1,6-bisphosphatase class 1 (fbp), Fructose-1,6-bisphosphatase class 2 (glpX)
9. L-Malic acid + NAD => Oxalacetic acid + NADH (PMID 22102590); enzyme: Malate dehydrogenase (mdh)
10. Tetrahydrofolic acid + L-Serine <=> 5,10-Methylene-THF + Glycine + Water; enzyme: Serine hydroxymethyltransferase (glyA)
11. 5,10-Methylene-THF + NADPH + Hydrogen ion => 5-Methyltetrahydrofolic acid + NADP; enzyme: 5,10-methylenetetrahydrofolate reductase (metF)

Proteins
2,3-bisphosphoglycerate-dependent phosphoglycerate mutase (gpmA, b0755, P62707); 2,3-bisphosphoglycerate-independent phosphoglycerate mutase (gpmI, b3612, P37689); 5,10-methylenetetrahydrofolate reductase (metF, b3941, P0AEZ1); 6-phosphofructokinase isozyme 1 (pfkA, b3916, P0A796); 6-phosphofructokinase isozyme 2 (pfkB, b1723, P06999); ATP synthase subunit alpha (atpA, b3734, P0ABB0); ATP synthase subunit beta (atpD, b3732, P0ABB4); Acetate kinase (ackA, b2296, P0A6A3); Acetyl-coenzyme A synthetase (acs, b4069, P27550); Catalase HPII (katE, b1732, P21179); Catalase-peroxidase (katG, b3942, P13029); D-3-phosphoglycerate dehydrogenase (serA, b2913, P0A9T0); Enolase (eno, b2779, P0A6P9); Flagellum-specific ATP synthase (fliI, b1941, P52612); Formate dehydrogenase H (fdhF, b4079, P07658); Formate dehydrogenase, nitrate-inducible, major subunit (fdnG, b1474, P24183); Formate dehydrogenase-O major subunit (fdoG, b3894, P32176); Fructose-1,6-bisphosphatase class 1 (fbp, b4232, P0A993); Fructose-1,6-bisphosphatase class 2 (glpX, b3925, P0A9C9); Fructose-bisphosphate aldolase class 1 (fbaB, b2097, P0A991); Fructose-bisphosphate aldolase class 2 (fbaA, b2925, P0AB71); Glycerate kinase 1 (glxK, b0514, P77364); Glycerate kinase 2 (garK, b3124, P23524); Malate dehydrogenase (mdh, b3236, P61889); Phosphate acetyltransferase (pta, b2297, P0A9M8); Phosphoenolpyruvate carboxylase (ppc, b3956, P00864); Phosphoenolpyruvate synthase (ppsA, b1702, P23538); Phosphoserine aminotransferase (serC, b0907, P23721); Phosphoserine phosphatase (serB, b4388, P0AGB0); Probable phosphoglycerate mutase gpmB (gpmB, b4395, P0A7A2); Probable pyruvate-flavodoxin oxidoreductase (ydbK, b1378, P52647); S-(hydroxymethyl)glutathione dehydrogenase (frmA, b0356, P25437); S-formylglutathione hydrolase frmB (frmB, b0355, P51025); S-formylglutathione hydrolase yeiG (yeiG, b2154, P33018); Serine hydroxymethyltransferase (glyA, b2551, P0A825)

Metabolites
2,3-Diphosphoglyceric acid; 2-Oxo-3-hydroxy-4-phosphobutanoic acid; 2-Phospho-D-glyceric acid; 3-Phospho-D-glycerate; 3-Sulfopyruvic acid; 4-Hydroxyphenylpyruvic acid; 5,10-Methylene-THF; 5-Amino-6-ribitylamino uracil; 5-Methyltetrahydrofolic acid; ADP; Acetic acid; Acetyl-CoA; Acetylphosphate; Adenosine monophosphate; Adenosine triphosphate; Carbon dioxide; Coenzyme A; D-2-Hydroxyglutaric acid; D-Glyceraldehyde 3-phosphate; D-Serine; Dihydroxyacetone; Dihydroxyacetone phosphate; Formaldehyde; Formic acid; Fructose 1,6-bisphosphate; Fructose 6-phosphate; Glutathione; Glyceric acid; Glycine; Glyoxylic acid; Hydrogen (gas); Hydrogen carbonate; Hydrogen ion; Hydrogen peroxide; Hydroquinone; Hydroxypyruvic acid; L-Glutamate; L-Malic acid; L-Serine; Methanol; NAD; NADH; NADP; NADPH; O-Phospho-4-hydroxy-L-threonine; O-Phospho-D-serine; Oxalacetic acid; Oxygen; Phosphate; Phosphoenolpyruvic acid; Phosphohydroxypyruvic acid; Phosphoserine; Pyrophosphate; Pyruvic acid; Quinone; S-(Hydroxymethyl)glutathione; S-Formylglutathione; Sodium; Tetrahydrofolic acid; Trimethylamine; Trimethylamine N-Oxide; Water; Xylulose 5-phosphate; alpha-Ketoglutarate